Polypeptide chain elongation in Bacillus cytotoxicus (strain DSM 22905 / CIP 110041 / 391-98 / NVH 391-98)

Class: Protein biosynthesis

Member: Elongation factor P, gene efp (Bcer98_2891), UniProt A7GSL5
  Location: Cytoplasm
  Function: Involved in peptide bond synthesis. Stimulates efficient translation and peptide-bond synthesis on native or reconstituted 70S ribosomes in vitro. Probably functions indirectly by altering the affinity of the ribosome for aminoacyl-tRNA, thus increasing their reactivity as acceptors for peptidyl transferase.
  Evidence for the pathway: by sequence model
